TOD6 regulon
Saccharomyces cerevisiae S288c, YEASTRACT+

Systematic name: YBL054W
Product: Tod6p
Targets: 100 genes: 1 with DNA binding evidence, 99 with expression evidence, 0 with both
Sign: positive means that the factor raises the gene's expression

Chip-on-chip (direct evidence; Harbison 2004, PMID 15343339). Strain S288c. Condition: YPD medium; mid-log phase. Genes bound (1):
DCG1

Microarray analysis - WT vs TF Deletion (indirect evidence; Reimand 2010, PMID 20385592). Strain BY4741; S288C; R1158. Condition: Standard YPD conditions Dataset ewxtracted from The Longhorn Array Database (LAD). Transcription factor gene deletion. Genes negatively regulated (21):
STP4, PYC1, TPO2, YGR139W, ECL1, YKR032W, YLR297W, IKI3, MSS1, RCH1, YPK2, NDE1, NAR1, AQR1, IZH4, LDS2, ECM3, CIP1, RRP12, YRO2, NET1

RNA-seq - wt vs TF mutant (indirect evidence; Liu 2019, PMID 30030154). Strain BY4741. Condition: 6% ethanol. Genes positively regulated (16):
FES1, VBA3, YDR154C, ANP1, MIG3, SUT1, YGR035C, BTN2, MID2, ADH2, AQR1, ATG41, TKL1, LDB7, PDX3, TDH1

RNA-seq - wt vs TF mutant (indirect evidence; Liu 2019, PMID 30030154). Strain BY4741. Condition: 6% ethanol. Genes negatively regulated (1):
MLS1

Microarray analysis - WT vs TF Deletion (indirect evidence; Reimand 2010, PMID 20385592). Strain BY4741; S288C; R1158. Condition: Standard YPD conditions Dataset ewxtracted from The Longhorn Array Database (LAD). Transcription factor gene deletion. Genes positively regulated (62):
YBR089W, OPY1, EHT1, LDH1, GPX2, YPT10, TSC10, GGC1, PCL2, ARP2, GCV1, BMH2, SMB1, VHR2, HIS2, ERJ5, LCL3, MCY1, EAT1, TIM21, VHT1, CLB1, PUP2, GOS1, ARG4,
NDT80, CRP1, RPN10, RHO3, DSN1, LSM1, TRP3, ADD66, HEL1, ICT1, TOS4, GTR1, YOX1, FDO1, GCV2, CLN1, ROT1, PRE5, ZIM17, PCL1, RHO5, DMA2, RHO2, ARC35, COQ2,
BUB3, WHI2, CDC21, HIS3, WTM2, MSC6, SCP1, SVS1, SWI1, GCV3, GYP6, YBR219C
